Pathway figure: Heme biosynthesis pathway and mechanism of ALA-PDD
Paper: Non-Invasive Diagnostic System Based on Light for Detecting Early-Stage Oral Cancer and High-Risk Precancerous Lesions—Potential for Dentistry. Seiko Tatehara, et al. Cancers (Basel). 2020 Nov;12(11):3185. PMC7692288, F3

Caption: Heme biosynthesis pathway and mechanism of ALA-PDD. PpIX accumulates at higher levels in malignant cells than in normal cells. PpIX emit red fluorescence (635 nm) by blue light (405 nm). Modified from [].
